BNA7 (SGD:S000002836)
GO-CAM causal activity model. Organism: Saccharomyces cerevisiae S288C.

Annotated activities:
- BNA7 has arylformamidase activity [PMID 18205391]
- BNA7 acts in NAD+ biosynthetic process [PMID 18205391]